Relations of Homo sapiens ALAS2 in Recon X, through Pathway Commons
The pairs below are inferred automatically from reactions and complexes. Any citations are for those, not for the pair itself.

ALAS2 catalyses a step that follows the step catalysed by AGXT2 [PMID 1939222, 2095458, 2158891, 2263504, 9038835, 9783918 and 3 more]; AMT [PMID 2263504, 15355973]; DLD [PMID 1542694, 1939222, 2263504, 8076640, 15355973, 16121195 and 2 more]; DLST [PMID 1542694, 1939222, 2263504, 8076640, 16121195, 30929736 and 1 more]; ENTPD1 [PMID 2263504, 7592562]; ENTPD3 [PMID 2263504, 7592562]; ENTPD8 [PMID 2263504, 7592562]; ETNPPL [PMID 2263504, 9038835, 9783918, 15240345]; GCAT [PMID 1939222, 2263504, 3536927, 10712613, 16121195]; GCSH [PMID 2263504, 15355973]; GLDC [PMID 2263504, 15355973]; GLYAT [PMID 657530, 2263504, 3707752, 10079066, 10903396, 11406611]; MMUT [PMID 1346616, 1939222, 2095458, 2263504, 2567699, 8990001 and 7 more]; OGDH [PMID 1542694, 1939222, 2263504, 8076640, 16121195, 30929736 and 1 more]; OXCT1 [PMID 2263504, 10964512, 11756565]; OXCT2 [PMID 2263504, 10964512, 11756565]; PDHX [PMID 1542694, 2263504]; PIPOX [PMID 2095458, 2263504, 10444331, 10642506]; SARDH [PMID 1939222, 2263504, 10444331, 16121195, 22825317]; SCD [PMID 2263504, 8076640, 9620315]; SCD5 [PMID 2263504, 8076640, 9620315]; SHMT2 [PMID 627563, 2095458, 2263504, 8505317, 8611185, 8999870 and 1 more]; SUCLA2 [PMID 2263504, 9765291]; SUCLG1 [PMID 2263504, 9765291]; SUCLG2 [PMID 2263504, 9765291].
ALAS2 catalyses a step that precedes the step catalysed by ACAA2 [PMID 2095458, 2263504, 7649996, 7775433, 7923814, 9469587 and 11 more]; ACADM [PMID 2263504, 2565344, 3035565, 9819701, 20195903, 20490924]; ACADS [PMID 2263504, 2565344, 3035565, 20195903, 20490924]; ACADVL [PMID 2263504, 20195903, 20490924]; ACAT1 [PMID 676035, 1939222, 2095458, 2263504, 3709573, 5725512 and 2 more]; ACOT2 [PMID 2263504, 9153233, 10092594, 10578051, 10817395, 10944470 and 5 more]; ACOT7 [PMID 2263504, 9153233, 10092594, 10578051, 10817395, 10944470 and 5 more]; ACSL1 [PMID 2095458, 2263504, 9784915, 10479480, 10548543, 10675551 and 1 more]; ACSL3 [PMID 2095458, 2263504, 9784915, 10479480, 10675551, 11707336]; ACSL4 [PMID 2263504, 9784915, 10479480, 10675551, 11707336]; ACSL5 [PMID 2263504, 9784915, 10479480, 10675551, 11707336]; ACSM1 [PMID 1939222, 2095458, 2263504, 3297476, 10434065, 11470804 and 2 more]; ACSS1 [PMID 1939222, 2095458, 2263504, 4326157, 11150295, 16121195 and 2 more]; ADH1A [PMID 2263504]; ADH1B [PMID 2263504]; ADH1C [PMID 2263504]; ADH4 [PMID 2263504]; ADH5 [PMID 2263504]; ADH6 [PMID 2263504]; ADH7 [PMID 2263504]; ALDH6A1 [PMID 1527093, 1939222, 2095458, 2263504, 6418146, 10947204 and 1 more]; BCKDHA [PMID 1429740, 1939222, 2095458, 2188967, 2263504, 2365818 and 8 more]; BCKDHB [PMID 1429740, 1939222, 2095458, 2188967, 2263504, 2365818 and 10 more]; CPT2 [PMID 1528846, 1939222, 1988962, 2095458, 2263504, 7711730 and 2 more]; CRAT [PMID 2263504, 3759988, 11257506].
ALAS2 catalyses a step that precedes the step catalysed by DBT [PMID 1429740, 1939222, 2095458, 2188967, 2263504, 2365818 and 8 more]; DLD [PMID 1429740, 1542694, 1939222, 2095458, 2188967, 2263504 and 19 more]; DLST [PMID 1542694, 1939222, 2188967, 2263504, 8076640, 9727038 and 5 more]; ECHS1 [PMID 2263504, 20195903, 20490924]; ENPP1 [PMID 1121274, 1679347, 2263504, 3194209, 6378901, 8241273]; GCAT [PMID 1939222, 2263504, 3536927, 10712613, 16121195]; GLYAT [PMID 657530, 2263504, 3707752, 10079066, 10903396, 11406611]; GMPS [PMID 2263504, 4073493]; HADH [PMID 2263504, 20195903, 20490924]; HADHB [PMID 1550553, 1939222, 2095458, 2263504, 7639525, 7649996 and 14 more]; MCAT [PMID 2263504, 12882974]; MCCC1 [PMID 2263504, 7059658]; MCCC2 [PMID 2263504, 7059658]; NAGS [PMID 2263504, 7126172, 8898873, 12459178, 12594532]; OGDH [PMID 1542694, 1939222, 2263504, 8076640, 16121195, 30929736 and 1 more]; PANK1 [PMID 1121274, 1679347, 2263504, 3194209, 6378901, 8241273]; PANK2 [PMID 1121274, 1679347, 2263504, 3194209, 6378901, 8241273]; PANK3 [PMID 1121274, 1679347, 2263504, 3194209, 6378901, 8241273]; PANK4 [PMID 1121274, 1679347, 2263504, 3194209, 6378901, 8241273]; PDHA1 [PMID 1939222, 2263504, 3174635, 9045657, 12372595, 16049940 and 2 more]; PDHA2 [PMID 1939222, 2263504, 3174635, 9045657, 12372595, 16049940 and 2 more]; PDHB [PMID 1939222, 2263504, 3174635, 9045657, 12372595, 16049940 and 2 more]; PDHX [PMID 1542694, 1939222, 2263504, 3174635, 9045657, 12372595 and 3 more]; RRM1 [PMID 2263504, 7592562]; RRM2 [PMID 2263504, 7592562].
ALAS2 catalyses a step that precedes the step catalysed by RRM2B [PMID 2263504, 7592562]; SCD [PMID 2263504, 8076640, 9620315]; SCD5 [PMID 2263504, 8076640, 9620315]; SCP2 [PMID 2095458, 2263504, 10706581]; SLC25A16 [PMID 2263504, 14598172]; SPR [PMID 1735445, 1988962, 2263504, 2355017, 6361812, 7892212]; SUCLA2 [PMID 2263504, 9765291, 13783048]; SUCLG1 [PMID 2263504, 9765291, 13783048]; SUCLG2 [PMID 2263504, 9765291, 13783048].
ALAS2 controls consumption of glycine [PMID 2263504]; succinyl-CoA(5-) [PMID 1939222, 2095458, 2263504, 16121195].
ALAS2 controls production of 5-aminolevulinic acid [PMID 2263504]; coenzyme A(4-) [PMID 1939222, 2095458, 2263504, 16121195].